WD repeat-containing protein 86
KEGG ortholog K24756
Symbol: WDR86

Functional classification
- KEGG Orthology (KO) > Brite Hierarchies > Protein families: signaling and cellular processes > Domain-containing proteins not elsewhere classified
- Domain-containing proteins not elsewhere classified > Other domain-containing proteins > WD40 repeat (WDR) domain-containing proteins

Genes in model organisms
- Homo sapiens (human): WDR86
- Mus musculus (house mouse): Wdr86
- Rattus norvegicus (rat): Wdr86
